Copper in promoting tumor
The molecular mechanism and therapeutic landscape of copper and cuproptosis in cancer. Ziyu Guo, et al. Signal Transduct Target Ther. 2025;10(NA). PMC12062509, F3

Mechanisms of copper in promoting tumor. a Copper binds to MEK1/2 and PDK1, activating oncogenic signaling pathways. It also activates ULK1/2 or enters the nucleus to induce the degradation of CRIP2, promoting autophagy. Additionally, copper interacts with the p53 protein, leading to its degradation. Copper also inhibits PDE3B, promoting lipolysis, which collectively contributes to cuproplasia. b Copper directly binds or activates angiogenic factors such as ANG and NO and interacts with HIF-1 to enhance NF-κB activity, promoting the expression of angiogenic mediators. Disulfide bonds formed between CTR1 and VEGFR2 activate VEGFR2 signaling, facilitating angiogenesis. c Copper promotes the expression of LOX/LOXL and HIF-1α, synergistically enhancing tumor metastasis through a positive feedback mechanism. Copper also binds to CD147 to promote its self-association, further enhancing metastasis. d Copper upregulates the expression of PD-L1 in cancer cells through multiple pathways, inhibiting T lymphocytes and inducing exhaustion, thereby facilitating immune escape. Created by BioRender. Abbreviations: ULK1/2 unc-51-like autophagy activating kinases 1 and 2, CRIP2 copper-binding protein cysteine-rich protein 2, PDE3B phosphodiesterase 3B, ANG angiogenin, NO nitric oxide, HIF-1 hypoxia-Inducible Factor-1, CTR1 copper transporter 1, VEGFR vascular endothelial growth factor receptor, LOX lysyl oxidase, LOXL lysyl oxidase-like protein, HIF-1α hypoxia-inducible factor-1α, PD-L1 programmed death-ligand 1

Automatic matches of the figure's words to Homo sapiens gene names (unchecked): SLC31A1, MTOR, ATOX1, PDK1, ULK2, ULK1, CRIP2, ATG5, ATG13, PDE3B, EGFR, IFNR, LOX, PARP1, MMP2, MMP14, CD274, APC
